Left side:
- propanoyl-CoA [propionyl-CoA(4−)]: CHEBI:57392; formula C24H36N7O17P3S, charge -4; SMILES CCC(=O)SCCNC(=O)CCNC(=O)[C@H](O)C(C)(C)COP(=O)([O-])OP(=O)([O-])OC[C@H]1O[C@@H](n2cnc3c(N)ncnc32)[C@H](O)[C@@H]1OP(=O)([O-])[O-]
- H2O [water]: CHEBI:15377; formula H2O, charge 0; SMILES O
Right side:
- propanoate [propionate]: CHEBI:17272; formula C3H5O2, charge -1; SMILES CCC(=O)[O-]
- CoA [coenzyme A(4−)]: CHEBI:57287; formula C21H32N7O16P3S, charge -4; SMILES CC(C)(COP(=O)([O-])OP(=O)([O-])OC[C@H]1O[C@@H](n2cnc3c(N)ncnc32)[C@H](O)[C@@H]1OP(=O)([O-])[O-])[C@@H](O)C(=O)NCCC(=O)NCCS
- H(+) [hydron]: CHEBI:15378; formula H, charge 1; SMILES [H+]
Reaction SMILES (left to right): CCC(=O)SCCNC(=O)CCNC(=O)[C@H](O)C(C)(C)COP(=O)([O-])OP(=O)([O-])OC[C@H]1O[C@@H](N2C=NC3=C2N=CN=C3N)[C@H](O)[C@@H]1OP(=O)([O-])[O-].[H]O[H]>>CCC(=O)[O-].CC(C)(COP(=O)([O-])OP(=O)([O-])OC[C@H]1O[C@@H](N2C=NC3=C2N=CN=C3N)[C@H](O)[C@@H]1OP(=O)([O-])[O-])[C@@H](O)C(=O)NCCC(=O)NCCS.[H+]
Status: approved, chemically balanced.

Enzymes curated in Swiss-Prot (12 proteins, 6 organisms):
- Homo sapiens (Human): ACOT8, Acyl-coenzyme A thioesterase 8 (O14734; physiological direction left-to-right; by similarity); ACAA2, 3-ketoacyl-CoA thiolase, mitochondrial (P42765; physiological direction left-to-right; experimental; PMID:25478839); ACOT9, Acyl-coenzyme A thioesterase 9, mitochondrial (Q9Y305; physiological direction left-to-right; by similarity)
- Humulus lupulus (European hop): TE4, Acyl-coenzyme A thioesterase 4, mitochondrial (S4TF94; physiological direction left-to-right; experimental; PMID:23300257)
- Mus musculus (Mouse): Acot8, Acyl-coenzyme A thioesterase 8 (P58137; physiological direction left-to-right; experimental; PMID:11673457); Acaa2, 3-ketoacyl-CoA thiolase, mitochondrial (Q8BWT1; physiological direction left-to-right; by similarity); Acot9, Acyl-coenzyme A thioesterase 9, mitochondrial (Q9R0X4; physiological direction left-to-right; experimental; PMID:23864032)
- Rattus norvegicus (Rat): Acaa2, 3-ketoacyl-CoA thiolase, mitochondrial (P13437; physiological direction left-to-right; experimental; PMID:16476568); Acot8, Acyl-coenzyme A thioesterase 8 (Q8VHK0; physiological direction left-to-right; by similarity)
- Bos taurus (Bovine): ACOT9, Acyl-coenzyme A thioesterase 9, mitochondrial (Q3SWX2; physiological direction left-to-right; by similarity); ACAA2, 3-ketoacyl-CoA thiolase, mitochondrial (Q3T0R7; physiological direction left-to-right; by similarity)
- Pongo abelii (Sumatran orangutan) (Pongo pygmaeus abelii): ACAA2, 3-ketoacyl-CoA thiolase, mitochondrial (Q5RES5; physiological direction left-to-right; by similarity)

Literature: PMID:23300257, PMID:11673457

These participants make up RHEA:40103: propanoyl-CoA + H2O = propanoate + CoA + H(+)
Gene Ontology function: GO:0141126 short-chain fatty acyl-CoA hydrolase activity
Cross-references: MetaCyc RXN-7938
Specific form of: a short-chain fatty acyl-CoA + H2O = a short-chain fatty acid + CoA + H(+) (RHEA:68180)
